Automatic matches of the figure's words to Homo sapiens gene names (unchecked): MFAP1, CIT, WDTC1, PROC, PAEP

Caption: Schematic overview of selected amino acid biosynthesis pathways in S. Typhimurium and their origin from central metabolic pathways. Genes that encode the relevant enzymes are indicated and are further referred to in the text. Intermediates in the proline biosynthesis pathway are indicated by numbers, as follows: ①, γ-glutamyl phosphate; ②, glutamate γ-semialdehyde; ③, Δ1-pyrroline-5-carboxylate. Solid arrows indicate single reaction steps, while dotted arrows represent several reactions, with the number of steps given in parentheses. The reaction from ② to ③ occurs spontaneously. αKG, α-ketoglutarate; αKV, α-keto-isovalerate; CIT, citrate; GLC, glucose; OAA, oxaloacetate; PEP, phosphoenolpyruvate; PYR, pyruvate.
Paper: Role of Host Cell-Derived Amino Acids in Nutrition of Intracellular Salmonella enterica. Jasmin Popp, et al. Infect Immun. 2015 Dec;83(12):4466-4475. PMC4645403, F1
Pathway figure: Schematic overview of selected amino acid biosynthesis pathways in S
